Regulation of the calcineurin-NFAT pathway
NFAT Gene Family in Inflammation and Cancer. M.-G. Pan, et al. Curr Mol Med. ;13(4):543-554. PMC3694398, Figure 3

Regulation of the calcineurin-NFAT pathway. Calcium influx activates calcineurin. Calcineurin is negatively regulated by several endogenous inhibitors including the calcineurin homologous protein (CHP), a CnB homolog [], DSCR, Down Syndrome’s Candidate Region (also called RCAN, regulator of calcineurin) [–], DYRK 1 and 2 (dual-specificity tyrosine (Y)-phosphorylation-regulated protein kinase 1 and 2) [], AKAP79 that binds to the CnA subunit [], and Cabin (CAIN) []. The immunosuppressant CsA and FK506 form CsA–cyclophilin A (Cy) and FK506–FB506 binding protein (FKBP) complexes, respectively, to bind and competitively inhibit calcineurin phosphatase activity []. NFAT is negatively regulated by several kinases including Protein kinase A (PKA) that serves as a priming kinase to phosphorylate NFATc1 to prepare its regulatory domain for further phosphorylation by GSK3 [,]. PKA also functions as a maintenance kinase to phosphorylates NFATc4 for forming a complex with 14-3-3 and maintain it in the cytosol in an inactive state []. DYRK1 and 2 are priming kinases that phosphorylate NFATc2 on its SP3 region and prepare its subsequent phosphorylation by GSK3 and casein kinase 1 (CK1) on the SRR motif for export [,]. CK1 and MEKK1 phosphorylate NFATc3 to mask its NLS and suppress its nuclear import [], while JNK and p38MAPK serve as export kinases to phosphorylate NFAT for facilitating nuclear export [–]. NFATc1 can autoamplify its own transcription and also stimulate the transcription of NFATc2 []. NFAT proteins partner with other transcription factors to stimulate the expression of their target genes.
